Pathway figure: Signaling lymphocytic activation molecule family receptor (SLAMF) 3 signal transduction is mediated via self-ligation and cell–cell interactions
Paper: Immune Functions of Signaling Lymphocytic Activation Molecule Family Molecules in Multiple Myeloma. Mariko Ishibashi, et al. Cancers (Basel). 2021 Jan;13(2):279. PMC7828503, F3
Possible Homo sapiens genes, matched automatically to the figure's text: APC, C2, FYN, GRB2, TF
Possible Mus musculus genes, matched automatically to the figure's text: Apc, C2, Sh2, Fyn, Grb2

Caption: Signaling lymphocytic activation molecule family receptor (SLAMF) 3 signal transduction is mediated via self-ligation and cell–cell interactions. (A) SLAMF3 recruits SAP at two immunoreceptor tyrosine-based switch motif (ITSM) domains, and the SLAM–SAP–Fyn signaling pathway promotes T cell activation. (B) On multiple myeloma (MM) cells, SLAMF3 activates the ERK signal transduction pathway. This function is mediated via self-ligand interactions between MM cells and SHP2 and GRB2 formation, which accelerates cell proliferation and antiapoptotic signaling to increase the malignant potential of MM.
